Pathway figure: Regulation of Energy Metabolism and the IGF-1/mTOR Pathways by the p53 Protein
Paper: The Regulation of Energy Metabolism and the IGF-1/mTOR Pathways by the p53 Protein. Zhaohui Feng, et al. Trends Cell Biol. ;20(7):427-434. PMC2921989, F2
Automatic matches of the figure's words to Homo sapiens gene names (unchecked): IGFBP3, PDK1, PDK2, RHEB, MDM2, BAX

Caption: p53 inhibits IGF-1/AKT and mTOR pathways thorough its induction of IGF-BP3, PTEN, TSC2, AMPK β1, Sestrin1/2 and REDD1 in response to stress. mTORC1 activates the α-4 subunit of the PP2A phosphatase to dephosphorylate p53 on Ser15 to inactivate p53, while AMPK phosphorylates p53 on Ser15 to activate p53. AKT-MDM2-p53 forms a negative feedback loop to negatively regulate p53, while p53-PTEN-AKT-MDM2 forms a positive loop to positively regulate p53. Furthermore, p53 activates autophagy through its regulation of mTOR pathway and p53 target genes, including DRAM, PUMA and Bax. These extensive communication and coordination between p53 and IGF-1/AKT/mTOR pathways slows down cell growth and division to prevent the accumulations of errors in response to stress and restores cellular homeostasis after stress is resolved.
